# exonuclease 3'-5' domain-containing protein 1
KEGG ortholog K18740
Symbol: EXD1, EGL

Functional classification
KEGG Orthology (KO) > Brite Hierarchies > Protein families: genetic information processing > Messenger RNA biogenesis
Messenger RNA biogenesis > Eukaryotic type > mRNA surveillance and transport factors > Factors involved in mRNA localization > Cargo complex

Genes in model organisms
Homo sapiens (human): EXD1
Mus musculus (house mouse): Exd1
Drosophila melanogaster (fruit fly): egl
Caenorhabditis elegans (nematode): egal-1
Arabidopsis thaliana (thale cress): AT2G25910
Rattus norvegicus (rat): Exd1
Danio rerio (zebrafish): exd1
Oryza sativa japonica (Japanese rice): 4326337

References
Bullock SL et al. Guidance of bidirectional motor complexes by mRNA cargoes through control of dynein number and activity. Curr Biol 16:1447-52 (2006) doi:10.1016/j.cub.2006.05.055
